Pukateine
KEGG compound C09613

## Properties
- Formula: C18H17NO3
- Exact mass: 295.1208
- Mol weight: 295.33

## Classification
- Phytochemical compounds > Alkaloids > Alkaloids derived from tyrosine > Isoquinoline alkaloids

## Cross-references
- CAS: 81-67-4
- PubChem: 11804
- KNApSAcK: C00001908
- NIKKAJI: J432.383A
